RHEA:84351: L-proline(out) + L-alanine(in) + Na(+)(out) = L-proline(in) + L-alanine(out) + Na(+)(in)

Left side:
- L-proline [L-proline zwitterion] (outside): CHEBI:60039; formula C5H9NO2, charge 0; SMILES O=C([O-])[C@@H]1CCC[NH2+]1
- L-alanine [L-alanine zwitterion] (inside): CHEBI:57972; formula C3H7NO2, charge 0; SMILES C[C@H]([NH3+])C(=O)[O-]
- Na(+) [sodium(1+)] (outside): CHEBI:29101; formula Na, charge 1; SMILES [Na+]
Right side:
- L-proline [L-proline zwitterion] (inside): CHEBI:60039; formula C5H9NO2, charge 0; SMILES O=C([O-])[C@@H]1CCC[NH2+]1
- L-alanine [L-alanine zwitterion] (outside): CHEBI:57972; formula C3H7NO2, charge 0; SMILES C[C@H]([NH3+])C(=O)[O-]
- Na(+) [sodium(1+)] (inside): CHEBI:29101; formula Na, charge 1; SMILES [Na+]
Reaction SMILES (left to right): O=C([O-])[C@@H]1CCC[NH2+]1.C[C@H]([NH3+])C(=O)[O-].[Na+]>>O=C([O-])[C@@H]1CCC[NH2+]1.C[C@H]([NH3+])C(=O)[O-].[Na+]
Status: approved, transport across a membrane, chemically balanced.

Enzymes curated in Swiss-Prot (3 proteins, 3 organisms):
- Homo sapiens (Human): SLC1A4, Neutral amino acid transporter A (P43007; experimental; PMID:8910405)
- Bos taurus (Bovine): SLC1A4, Neutral amino acid transporter A (A2VDL4; by similarity)
- Mus musculus (Mouse): Slc1a4, Neutral amino acid transporter A (O35874; by similarity)

Literature: PMID:8910405
